EC 3.4.17.2: carboxypeptidase B (BRENDA) (part 1 of 2)
Reaction: preferential release of a C-terminal lysine or arginine amino acid
Class: Hydrolases > Acting on peptide bonds (peptidases) > Metallocarboxypeptidases
Synonyms: More, TAFI, EC 3.4.2.2, EC 3.4.12.3, protaminase, carboxypeptidase BII, CPB, Cbp, 47 kDa zymogen granule membrane associated protein, Pancreas-specific protein, PASP, ZAP47, PCB, CPB1, thrombin-activatable fibrinolysis inhibitor, HBCPB, PcpB, aCAP, tissue carboxypeptidase B, basic carboxypeptidase, pp-CpB, B carboxypeptidase, CPBAg1, CPB2, carboxypeptidase B, thrombin-activatable procarboxypeptidase B, Carboxypeptidase B1, HzCPB, cpbAs1, ppCPB, carboxypeptidase B2

Sakharov, D.V.; Plow, E.F.; Rijken, D.C. On the mechanism of the antifibrinolytic activity of plasma carboxypeptidase B (1997), J. Biol. Chem., 272, 14477-14482.
Organisms: Homo sapiens
Natural substrates and products: mechanism for the antifibrinolytic affect of the plasma enzyme
Source tissue: plasma

Eaton, D.L.; Malloy, B.E.; Tsai, S.P.; Henzel, W.; Drayna, D. Isolation, molecular cloning, and partial characterization of a novel carboxypeptidase B from human plasma (1991), J. Biol. Chem., 266, 21833-21838.
Organisms: Homo sapiens
Substrates and products: hippuryl-L-Arg -> hippuric acid + L-Arg; hippuryl-Lys + H2O -> hippuric acid + Lys
Inhibitors (-): (DL-5-guanidinoethyl)mercaptosuccinic acid; 1,10-phenanthroline
Source tissue: plasma

Hajjou, M.; Smine, A.; Guerard, F.; le Gal, Y. Purification and some properties of a carboxypeptidase B from dogfish Scyliorhinus canicula (1995), Comp. Biochem. Physiol. B, 110, 791-798.
Organisms: Scyliorhinus canicula
Substrates and products: N-benzoyl-Gly-L-Arg + H2O -> N-benzoyl-Gly + L-Arg
Metals and ions: Co2+ (activates)
Activators (+): L-Cys (activates)
Inhibitors (-): 1,10-phenanthroline; Ca2+ (1 mM, 36% inhibition); EDTA; Hg2+ (1 mM, 90% inhibition); Mg2+ (1 mM, 24% inhibition); Mn2+ (1 mM, 51% inhibition)
Specific activity: 300 µmol/min/mg
Source tissue: pancreas
Subunits: x * 32000, SDS-PAGE
Molecular weight: 32000 Da (x * 32000, SDS-PAGE)
pH optimum: 7.5-8.2
Temperature optimum: 55 °C
Temperature range: 45-80 °C (45°C: about 35% of maximal activity, 80°C: about 60% of maximal activity)
Thermal stability: 50 °C (2 h, stable); 60 °C (40 min, more than 50% loss of activity)

Gates, B.J.; Travis, J. Purification and characterization of carboxypeptidases A and B from the white shrimp (Penaeus setiferus) (1973), Biochemistry, 12, 1867-1874.
Organisms: Penaeus setiferus
Substrates and products: Arg-Pro-Gly-Phe-Ser-Pro-Phe-Arg + H2O -> ? (bradykinin)
Metals and ions: Zinc (contains zinc)
Inhibitors (-): 1,10-phenanthroline; 3-Phenylpropanoic acid; 6-aminohexanoic acid; Beta-phenylpropionic acid
Subunits: monomer (1 * 31000, SDS-PAGE)
Molecular weight: 31000 Da (1 * 31000, SDS-PAGE); 34200 Da (boundary depletion equilibrium sedimentation)
pH optimum: 6.5-8
pH stability: 6 (or above, 6.0 mg/ml protein concentration, stable for several months)
Stability: at low protein concentration, 0.05 mg/ml, stable for at least 1 month; freezing and thawing has no effect

Reeck, G.R.; Walsh, K.A.; Neurath, H. Isolation and characterization of carboxypeptidases A and B from activated pancreatic juice (1971), Biochemistry, 10, 4690-4698.
Organisms: Bos taurus
Substrates and products: N-benzoyl-Gly-L-Arg + H2O -> N-benzoyl-Gly + L-Arg
Metals and ions: Zinc (contains 1 gatom of zinc per mol of enzyme)
KM: 0.15 mM for N-benzoylglycyl-L-Arg (carboxypeptidase B I and B II)
kcat: 53 s-1 for N-benzoylglycyl-L-Arg (carboxypeptidase B II); 57 s-1 for N-benzoylglycyl-L-Arg (carboxypeptidase B I)
Source tissue: pancreas (pancreatic juice)
Purification: affinity chromatography; large-scale; multiple forms: carboxypeptidase B I and B II

Clauser, E.; Gardell, S.J.; Craik, C.S.; MacDonald, R.J.; Rutter, W.J. Structural characterization of the rat carboxypeptidase A1 and B genes. Comparative analysis of the rat carboxypeptidase gene family (1988), J. Biol. Chem., 263, 17837-17845.
Organisms: Rattus norvegicus

Sokolovsky, M. Affinity chromatography of carboxypeptidase B (1974), Methods Enzymol., 34, 411-414.
Organisms: Bos taurus
Source tissue: pancreas (pancreatic juice)
Purification: affinity chromatography

Folk, J.E. Carboxypeptidase B (porcine pancreas) (1970), Methods Enzymol., 19, 504-508.
Organisms: Bos taurus
Substrates and products: hydrolysis of peptide bonds of Lys, Arg, Arn, homoarginine and S-(beta-aminoethyl)cysteine. Esterase activity towards carboxy terminal Arg; N-benzoyl-Gly-L-Arg + H2O -> N-benzoyl-Gly + L-Arg
Metals and ions: Zinc (contains 1 gatom of zinc per mol of enzyme)
Specific activity: 175 µmol/min/mg
Source tissue: pancreas
Molecular weight: 34300 Da (calculation from sedimentation and diffusion data)
pH optimum: 7-9
Stability: 25-45% loss of activity after lyophilization; stable to several thawings and refreezings
Storage: frozen, stable for up to 1 year

Folk, J.E.; Piez, K.A.; Carroll, W.R.; Gladner, J.A. Carboxypeptidase B (1960), J. Biol. Chem., 235, 2272-2277.
Organisms: Sus scrofa
Metals and ions: Zinc (contains 1 gatom of zinc per mol of enzyme)
Source tissue: pancreas
Molecular weight: 34300 Da (calculation from sedimentation and diffusion data)

Wintersberger, E.; Cox, D.J.; Neurath, H. Bovine pancreatic procarboxypeptidase B. I. Isolation, properties, and activation (1962), Biochemistry, 1, 1069-1078.
Organisms: Bos taurus
Substrates and products: carbobenzoxy-Gly-L-Phe + H2O -> ?; hippurylphenyllactic acid + H2O -> hippuric acid + phenyllactic acid; N-benzoyl-Gly-L-Arg + H2O -> N-benzoyl-Gly + L-Arg
Inhibitors (-): 1,10-phenanthroline
Source tissue: pancreas
Molecular weight: 57400 Da (equilibrium sedimentation)
Storage: 4°C, stable for 2-4 weeks

Prahl, J.W.; Neurath, H. Pancreatic enzymes of the spiny pacific dogfish. II. Procarboxypeptidase B and carboxypeptidase B (1966), Biochemistry, 5, 4137-4145.
Organisms: Squalus acanthias
Substrates and products: Leu-Asp-Ser + H2O -> Leu-Asp + Ser; Val-Asp-Asp-Asp-Lys + H2O -> Lys + Asp + ?
Post-translational modification: proteolytic modification (procarboxypeptidase B has a MW of 44500 Da, activation by bovine trypsin yields carboxypeptidase B)
Molecular weight: 35000-37000 Da (equilibrium sedimentation)
Purification: procarboxypeptidase B

Geokas, M.C.; Largman, C.; Brodrick, J.W.; Raeburn, S.; Rinderknecht, H. Human pancreatic carboxypeptidase B. I. Isolation, purification, and characterization of fraction II (1975), Biochim. Biophys. Acta, 391, 396-402.
Organisms: Homo sapiens
Substrates and products: hippuryl-L-Arg -> hippuric acid + L-Arg
Metals and ions: Zinc (0.96 gatom of zinc per mol of enzyme)
Inhibitors (-): 1,10-phenanthroline; EDTA
KM: 0.065 mM for hippuryl-L-Arg
Source tissue: pancreas
Subunits: dimer (x * 9200 + x * 23500, carboxypeptidase B II, SDS-PAGE)
Molecular weight: 9200 Da (x * 9200 + x * 23500, carboxypeptidase B II, SDS-PAGE); 23500 Da (x * 9200 + x * 23500, carboxypeptidase B II, SDS-PAGE); 27700 Da (gel filtration)

Brodrick, J.W.; Geokas, M.C.; Largman, C. Human carboxypeptidase B. II. Purification of the enzyme from pancreatic tissue and comparison with the enzymes present in pancreatic secretion (1976), Biochim. Biophys. Acta, 452, 468-481.
Organisms: Homo sapiens
Substrates and products: hippuryl-L-Arg -> hippuric acid + L-Arg
Inhibitors (-): EDTA
KM: 0.18 mM for hippuryl-L-Arg (carboxypeptidase B I); 0.19 mM for hippuryl-L-Arg (carboxypeptidase B)
Source tissue: pancreas (carboxypeptidase B from pancreatic tissue, carboxypeptidase B I and B II from pancreatic juice. Carboxypeptidase B is converted to carboxypeptidase B II by trypsin)
Subunits: dimer (x * 9200 + x * 23500, carboxypeptidase B I, SDS-PAGE after reduction with 2-mercaptoethanol); monomer (1 * 34000, carboxypeptidase B, SDS-PAGE)
Molecular weight: 9200 Da (x * 9200 + x * 23500, carboxypeptidase B I, SDS-PAGE after reduction with 2-mercaptoethanol); 23500 Da (x * 9200 + x * 23500, carboxypeptidase B I, SDS-PAGE after reduction with 2-mercaptoethanol); 34000 Da (1 * 34000, carboxypeptidase B, SDS-PAGE)

Marinkovic, D.V.; Marinkovic, J.N.; Erdös, E.G.; Robinson, C.J.G. Purification of carboxypeptidase B from human pancreas (1977), Biochem. J., 163, 253-260.
Organisms: Homo sapiens
Substrates and products: hippuryl-L-Arg -> hippuric acid + L-Arg; hippuryl-Lys + H2O -> hippuric acid + Lys (peptidase activity)
Metals and ions: Co2+ (CoCl2, accelerates hydrolysis of hippuryl-L-Arg and hippuryl-Lys)
Inhibitors (-): 6-amino-n-hexanoic acid; Co2+ (hydrolysis of hippuryl-L-Arg); EDTA (partial); SDS; Urea
KM: 0.05 mM for hippuryl-L-Arg (carboxypeptidase B I); 0.071 mM for hippuryl-L-Arg (carboxypeptidase B II); 0.277 mM for hippuryl-Arg (carboxypeptidase B I); 0.31 mM for hippuryl-Arg (carboxypeptidase B II)
Specific activity: 862 µmol/min/mg (carboxypeptidase B I); 1192 µmol/min/mg (carboxypeptidase B II)
Source tissue: pancreas
Molecular weight: 32210 Da (carboxypeptidase B II, gel filtration); 32920 Da (carboxypeptidase B I, gel filtration)
pH optimum: 7 (cleavage of hippuryl-L-Arg); 10 (hydrolysis of hippuryl-L-Arg)
pH range: 6-10 (pH 6: about 60% of maximal activity with carboxypeptidase B I, about 50% of maximal activity with carboxypeptidase B II, pH 10: about 70% of maximal activity with carboxypeptidase B I, about 60% of maximal activity with carboxypeptidase B II, cleavage of hippuryl-L-Arg); 7-10.5 (pH 7: about 45% of maximal activity with carboxypeptidase B I, about 30% of maximal activity with carboxypeptidase B II, pH: 10.5: about 90% of maximal activity with carboxypeptidase B I, about 80% of maximal activity with carboxypeptidase B II, hydrolysis of hippuryl-L-Arg)

Alter, G.M.M.; Leussing, D.L.; Neurath, H.; Vallee, B.L. Kinetic properties of carboxypeptidase B in solutions and crystals (1977), Biochemistry, 16, 3663-3668.
Organisms: Bos taurus
Substrates and products: benzoyl-Gly-Gly-Phe + H2O -> ?; benzoyl-Gly-glycylphenyllactic acid + H2O -> ?; carbobenzoxy-Gly-L-Phe + H2O -> ?; N-benzoyl-Gly-L-Arg + H2O -> N-benzoyl-Gly + L-Arg
KM: 0.1 mM for benzoyl-Gly-Arg (soluble enzyme); 0.23 mM for benzoyl-Gly-Arg (soluble enzyme); 0.6 mM for N-(phenylcarbonyl)glycyl-L-arginine (crystallized enzyme); 3 mM for benzoyl-Gly-glycylphenyllactic acid (crystallized enzyme); 8 mM for benzoyl-Gly-Arg (crystallized enzyme); 24 mM for benzoyl-Gly-Gly-Phe (crystallized enzyme); 40 mM for benzoyl-Gly-Gly-Phe (soluble enzyme); 80 mM for Carbobenzoxy-Gly-Phe (soluble enzyme); 80 mM for benzoyl-Gly-glycylphenyllactic acid (soluble enzyme); 100 mM for Carbobenzoxy-Gly-Phe (crystallized enzyme)
kcat: 0.333 s-1 for benzoyl-Gly-Gly-Phe (crystallized enzyme); 0.667 s-1 for N-(phenylcarbonyl)glycyl-L-arginine (crystallized enzyme); 2.5 s-1 for carbobenbenzoxy-Gly-Phe (crystallized enzyme); 2.83 s-1 for benzoyl-Gly-glycylphenyllactic acid (crystallized enzyme); 3.67 s-1 for benzoyl-Gly-Arg (crystallized enzyme); 5.5 s-1 for benzoyl-Gly-Gly-Phe (soluble enzyme); 60 s-1 for benzoyl-Gly-Arg (soluble enzyme); 104 s-1 for Carbobenzoxy-Gly-Phe (soluble enzyme); 183 s-1 for benzoyl-Gly-Arg (soluble enzyme); 917 s-1 for benzoyl-Gly-glycylphenyllactic acid (soluble enzyme)

Prins, R.A.; van Rheenen, D.L.; van't Klooster, A.T. Characterization of microbial proteolytic enzymes in the rumen (1983), Antonie van Leeuwenhoek, 49, 585-595.
Organisms: rumen bacterium

Bown, D.P.; Wilkinson, H.S.; Gatehouse, J.A. Midgut carboxypeptidase from Helicoverpa armigera (Lepidoptera: Noctuidae) larvae: enzyme characterisation, cDNA cloning and expression (1998), Insect Biochem. Mol. Biol., 28, 739-749.
Organisms: Helicoverpa armigera
Organism: low levels of carboxypeptidase B

Südi, P.; Dala, E.; Szajani, B. Preparation, characterization, and application of a novel immobilized carboxypeptidase B (1989), Appl. Biochem. Biotechnol., 22, 31-43.
Organisms: Sus scrofa
Substrates and products: hippuryl-L-Arg -> hippuric acid + L-Arg
KM: 2.8 mM for hippuryl-L-Arg (soluble enzyme); 28 mM for hippuryl-L-Arg (immobilized enzyme)
Source tissue: pancreas
pH optimum: 7.6-7.7 (soluble and immobilized enzyme)
pH range: 6-9 (about 40% of maximal activity at pH 6 and 9, soluble enzyme and immobilized enzyme)
Temperature optimum: 48 °C (soluble enzyme); 55 °C (immobilized enzyme)
Temperature range: 30-60 °C (30°C: 65% of maximal activity, 60°C: 50% of maximal activity); 35-65 °C (35°C: 45% of maximal activity, 65°C: about 50% of maximal activity, immobilized enzyme)
pH stability: pH 4.5 is the optimal pH for immobilization; 6.7-8.8 (60°C, optimal stability of the immobilized enzyme); 7.5 (60°C, optimal stability of the soluble enzyme)
Thermal stability: heat stability is markedly increased as an effect of immobilization; 20-25 °C (stable for at least 1 year, immobilized enzyme)
Stability: heat stability is markedly increased as an effect of immobilization
Storage: 20-25°C, stable for at least 1 year, immobilized enzyme
Application: analysis (the immobilized carboxypeptidase B is used for stepwise digestion of cytochrome c)

Hass, G.M.; Derr, J.E.; Makus, D.J.; Ryan, C.A. Purification and characterization of the carboxypeptidase isoinhibitors from potatoes (1979), Plant Physiol., 64, 1022-1028.
Organisms: Bos taurus
Substrates and products: hippuryl-L-Arg -> hippuric acid + L-Arg
Inhibitors (-): potato carboxypeptidase inhibitor

Sasaki, I.; Gotoh, H.; Yamamoto, R.; Hasegawa, H.; Yamashita, J.; Horio, T. Hydrophobic-ionic chromatography. Its application to purification of porcine pancreas enzymes (1979), J. Biochem., 86, 1537-1548.
Organisms: Sus scrofa
Source tissue: pancreas

Ferrell, R.E.; Camacho, Z.; Kitto, G.B. Purification of a carboxypeptidase B-like enzyme from the starfish Dermasterias imbricata (1975), Biochim. Biophys. Acta, 386, 260-269.
Organisms: Dermasterias imbricata
Substrates and products: hippuryl-Gly + H2O -> ? (10% of the activity with hippuryl-L-Arg); hippuryl-L-Arg -> hippuric acid + L-Arg; hippuryl-L-Phe + H2O -> ? (18% of the activity with hippuryl-L-Arg); hippuryl-Lys + H2O -> hippuric acid + Lys (129% of the activity with hippuryl-L-Arg)
Inhibitors (-): 1,10-phenanthroline
Source tissue: cecum
Post-translational modification: proteolytic modification (the zymogen has a MW of 40000 Da)
pH optimum: 7-7.5
Thermal stability: 50 °C (15 min, little loss of activity); 60 °C (15 min, 56% loss of activity); 70 °C (15 min, 85% loss of activity)

Neurath, H. Carboxypeptidase A and B (1960), The Enzymes, 2nd Ed. (Boyer, P. D. , Lardy, H. , Myrbäck, K. , eds. ), 4, 11-36.
Organisms: Bos taurus
Substrates and products: benzoyl-beta-Ala-L-Lys + H2O -> ? (low activity); hippuryl-L-Arg -> hippuric acid + L-Arg; hippuryl-L-homoarginine + H2O -> hippuric acid + homoarginine (low activity); hippuryl-L-Orn + H2O -> hippuric acid + Orn; hippuryl-L-Pro-L-Lys + H2O -> ? (low activity); hippuryl-Lys + H2O -> hippuric acid + Lys
Inhibitors (-): 5-aminopentanoic acid; 6-aminohexanoic acid; 6-guanidinohexanoic acid
Source tissue: pancreas

Reeck, G.R.; Neurath, H. Isolation and characterization of pancreatic procarboxypeptidase B and carboxypeptidase B of the African lungfish (1972), Biochemistry, 11, 3947-3955.
Organisms: Protopterus aethiopicus
Substrates and products: hippuryl-L-Arg -> hippuric acid + L-Arg; N-benzoyl-Gly-L-Arg + H2O -> N-benzoyl-Gly + L-Arg
KM: 0.053 mM for hippuryl-L-Arg; 0.32 mM for benzoyl-Gly-L-Arg
kcat: 86 s-1 for benzoyl-Gly-L-Arg; 171 s-1 for hippuryl-L-Arg
Source tissue: pancreas
Post-translational modification: proteolytic modification (the zymogen has a MW of 45000 Da)

Valnickova, Z.; Thogersen, I.B.; Christensen, S.; Chu, C.T.; Pizzo, S.V.; Enghild, J.J. Activated human plasma carboxypeptidase B is retained in the blood by binding to alpha2-macroglobulin and pregnancy zone protein (1996), J. Biol. Chem., 371, 12937-12943.
Organisms: Homo sapiens
Natural substrates and products: the enzyme plays a role in the fibrinolytic or coagulation system
Substrates and products: the enzyme is specific for COOH-terminal Lys or Arg residues
Source tissue: plasma (the activated carboxypeptidase B is retained in the blood by binding to alpha2-macroglobulin and pregnancy zone protein)

Marquez-Mendez, M. Purification of carboxypeptidase B by metal chelation affinity chromatography (1992), J. Biochem. Biophys. Methods, 24, 51-61.
Organisms: Nephrops norvegicus
Substrates and products: hippuryl-L-Arg -> hippuric acid + L-Arg

Bradley, G.; Naude, R.J.; Muramoto, K.; Yamauchi, F.; Oelofsen, W. Ostrich (Struthio camelus) carboxypeptidase B: purification, kinetic properties and characterization of the pancreatic enzyme (1996), Int. J. Biochem. Cell Biol., 28, 521-529.
Organisms: Struthio camelus, Sus scrofa
Substrates and products: furylacryloyl-L-alanyl-L-arginine + H2O -> furylacryloyl-L-alanine + L-arginine [Sus scrofa]; furylacryloyl-L-alanyl-L-lysine + H2O -> furylacryloyl-L-alanine + L-lysine [Sus scrofa]; furylacryloylalanylarginine + H2O -> ? [Struthio camelus]; furylacryloylalanyllysine + H2O -> ? [Struthio camelus]; hippuryl-L-Arg -> hippuric acid + L-Arg [Sus scrofa, Struthio camelus]; hippuryl-Lys + H2O -> hippuric acid + Lys [Sus scrofa, Struthio camelus]
Inhibitors (-): 3-Phenylpropionic acid [Struthio camelus]; 6-aminohexanoic acid [Struthio camelus]; aminobenzylsuccinic acid [Struthio camelus]; D-Arg [Struthio camelus]; hippuryl-D-Lys [Struthio camelus]; potato carboxypeptidase inhibitor [Struthio camelus]
KM: 0.07 mM for furylacryloylalanyllysine [Struthio camelus]; 0.08 mM for hippuryl-L-Arg [Sus scrofa]; 0.1 mM for furylacryloyl-L-alanyl-L-arginine [Sus scrofa]; 0.11 mM for hippuryl-L-Arg [Struthio camelus]; 0.11 mM for furylacryloylalanyllysine [Struthio camelus]; 0.12 mM for furylacryloylalanylarginine [Struthio camelus]; 0.39 mM for hippuryl-Arg [Sus scrofa]; 0.54 mM for hippuryl-Arg [Struthio camelus]; 2.63 mM for hippuryl-Lys [Struthio camelus]; 3.55 mM for hippuryl-Lys [Sus scrofa]
kcat: 10.5 s-1 for hippuryl-Lys [Struthio camelus]; 24.6 s-1 for furylacryloylalanyllysine [Struthio camelus]; 25.5 s-1 for hippuryl-Lys [Sus scrofa]; 27.4 s-1 for hippuryl-L-Arg [Struthio camelus]; 38.6 s-1 for furylacryloyl-L-alanyl-L-lysine [Sus scrofa]; 48.3 s-1 for hippuryl-L-Arg [Sus scrofa]; 50 s-1 for furylacryloyl-L-alanyl-L-arginine [Sus scrofa]; 58.7 s-1 for furylacryloylalanylarginine [Struthio camelus]; 86.9 s-1 for hippuryl-Arg [Struthio camelus]; 119 s-1 for hippuryl-Arg [Sus scrofa]
Specific activity: 25.83 µmol/min/mg [Struthio camelus]
Source tissue: pancreas [Sus scrofa, Struthio camelus]
Subunits: x * 35000, SDS-PAGE [Struthio camelus]
Molecular weight: 35000 Da (x * 35000, SDS-PAGE) [Struthio camelus]
pH optimum: 7.5-8 (depending on substrate) [Sus scrofa, Struthio camelus]

Ortego, F.; Novillo, C.; Castanera, P. Characterization and distribution of digestive proteases of the stalk corn borer, Sesamia nonagrioides Lef. (Lepidoptera: noctuidae) (1996), Arch. Insect Biochem. Physiol., 32, 163-180.
Organisms: Sesamia nonagrioides, Sesamia nonagrioides Lef.
Protein: Lef. [Sesamia nonagrioides, Sesamia nonagrioides Lef.]
Substrates and products: hippuryl-L-Arg -> hippuric acid + L-Arg [Sesamia nonagrioides, Sesamia nonagrioides Lef.]
Source tissue: midgut [Sesamia nonagrioides]
pH optimum: 8 [Sesamia nonagrioides]

Edge, M.; Forder, C.; Hennam, J.; Lee, I.; Tonge, D.; Hardern, I.; Fitton, J.; Eckersley, K.; East, S.; Shufflebotham, A.; Blakey, D.; Slater, A. Engineered human carboxypeptidase B enzymes that hydrolyse hippuryl-L-glutamic acid: reversed-polarity mutants (1998), Protein Eng., 11, 1229-1234.
Organisms: Homo sapiens
Substrates and products: hippuryl-L-Arg -> hippuric acid + L-Arg (mutant enzymes S253K and S253R are inactive); hippuryl-L-Asp + H2O -> hippuric acid + L-aspartate (hydrolyzed by mutant enzyme D253K and mutant enzyme D253R, wild type enzyme shows no activity); hippuryl-L-Glu + H2O -> hippuric acid + Glu (hydrolyzed by mutant enzyme D253K, wild type enzyme shows no activity)
KM: Km-values of mutant enzymes with hippuryl-Glu as substrate; 0.18 mM for hippuryl-L-Arg
kcat: 0.16 s-1 for hippuryl-Asp (mutant enzyme D253R); 0.26 s-1 for hippuryl-Asp (mutant enzyme D253K); 3.8 s-1 for hippuryl-Glu (mutant enzyme D253K); 61 s-1 for hippuryl-Arg
Specific activity: turnover-number of mutant enzymes with hippuryl-Glu
Variants: D253K (the mutant enzyme is unable to hydrolyze hippuryl-Arg. Activity with hippuryl-Glu and hippuryl-Asp, this activity is reduced hundred-fold compared with the native enzyme with hippuryl-Arg as substrate); D253R (the mutant enzyme is unable to hydrolyze hippuryl-Arg. Activity with hippuryl-Glu and hippuryl-Asp, this activity is reduced hundred-fold compared with the native enzyme with hippuryl-Arg as substrate); G251T/D253K (the mutant enzyme is unable to hydrolyze hippuryl-Arg. 100times more active against hippuryl-L-Glu as substrate than the single mutant D253K)

Mao, S.S.; Colussi, D.; Bailey, C.M.; Bosserman, M.; Burlein, C.; Gardell, S.J.; Carroll, S.S. Electrochemiluminescence assay for basic carboxypeptidases: inhibition of basic carboxypeptidases and activation of thrombin-activatable fibrinolysis inhibitor (2003), Anal. Biochem., 319, 159-170.
Organisms: Homo sapiens
Substrates and products: 3-(2-furyl)acryloyl-L-Ala-L-Arg + H2O -> 3-(2-furyl)acryloyl-L-Ala + L-Arg; biotin-(epsilon-aminocaproic acid)2-GLMVGGVVR + H2O -> biotin-(epsilon-aminocaproic acid)2-GLMVGGVV + Arg
Inhibitors (-): 2-Guanidinoethylmercaptosuccinic acid; DL-2-mercaptomethyl-3-guanidinoethylthiopropanoic acid; epsilon-aminocaproic acid; potato carboxypeptidase inhibitor; protamine
Ki: 0.000001 mM for potato carboxypeptidase inhibitor (pH 7.4); 0.0000082 mM for DL-2-mercaptomethyl-3-guanidinoethylthiopropanoic acid (pH 7.4); 0.00005 mM for 2-Guanidinoethylmercaptosuccinic acid (pH 7.4); 0.01 mM for protamine (above, pH 7.4); 0.9 mM for epsilon-aminocaproic acid (pH 7.4)
KM: 0.008 mM for biotin-(epsilon-aminocaproic acid)2-GLMVGGVVR (pH 7.4); 0.012 mM for 3-(2-furyl)acryloyl-L-Ala-L-Arg
kcat: 1.9 s-1 for biotin-(epsilon-aminocaproic acid)2-GLMVGGVVR (pH 7.4)
Specific activity: electrochemiluminescence assay. Development of a highly sensitive method for measurement of basic carboxypeptidase activity. The assay format depends on the recognition of a C-terminal carboxylic acid residue of a peptide with the C-terminal sequence GGVV by the monoclonal antibody, G2-10. Removal of the masking C-terminal Arg by a basic carboxypeptidase exposes the recognition site for the antibody. High sensitivity, detection limits of 1-2 pM
Names used: PCB

Kishimura, H.; Hayashi, K. Isolation and characteristics of carboxypeptidase B from the pyloric ceca of the starfish Asterias amurensis (2002), Comp. Biochem. Physiol. B, 133, 183-189.
Organisms: Asterias amurensis
Substrates and products: benzoyl-Gly-Arg + H2O -> benzoyl-Gly + Arg
Metals and ions: Co2+ (1 mM, activation to 181% of control)
Inhibitors (-): EDTA (1 mM, 6 h, 90% loss of activity); Hg2+ (1 mM, 97% inhibition)
KM: 0.71 mM for benzoyl-Gly-Arg
kcat: 427 s-1 for benzoyl-Gly-Arg
Specific activity: 460 µmol/min/mg
Source tissue: pyloric cecum
Subunits: x * 34000, SDS-PAGE
Molecular weight: 34000 Da (x * 34000, SDS-PAGE)
pH optimum: 7.5
pH range: 5.5-9 (pH 5.5: about 60% of maximal activity, pH 9.0: about 30% of maximal activity)
Temperature optimum: 55 °C
Temperature range: 30-70 °C (30°C: about 40% of maximal activity, 70°C: about 55% of maximal activity)
Thermal stability: 30-45 °C (15 min, stable); 50 °C (15 min, about 10% loss of activity); 60 °C (15 min, about 70% loss of activity); 65 °C (15 min, about 10% loss of activity)

Matsumoto, A.; Motozaki, K.; Seki, T.; Sasaki, R.; Kawabe, T. Expression of human brain carboxypeptidase B, a possible cleaving enzyme for beta-amyloid precursor protein, in peripheral fluids (2001), Neurosci. Res., 39, 313-317.
Organisms: Homo sapiens
Source tissue: cerebrospinal fluid (majority of the enzyme exists in the prepro-form); serum (majority of the enzyme exists in the mature form)
Post-translational modification: proteolytic modification (40000 Da prepro form of the enzyme, 30000 Da mature enzyme form)
Names used: HBCPB

Ladisch, M.R.; Kohlmann, K.L. Recombinant human insulin (1992), Biotechnol. Prog., 8, 469-478.
Organisms: Sus scrofa
Substrates and products: mono/di-Arg-insulin + H2O -> human insulin
Source tissue: pancreas
Temperature optimum: 30-35 °C
Application: synthesis (production of human insulin)

Adler, M.; Bryant, J.; Buckman, B.; Islam, I.; Larsen, B.; Finster, S.; Kent, L.; May, K.; Mohan, R.; Yuan, S.; Whitlow, M. Crystal structures of potent thiol-based inhibitors bound to carboxypeptidase B (2005), Biochemistry, 44, 9339-9347.
Organisms: Sus scrofa
Protein: CPB1 (P09955)
Substrates and products: hippuryl-L-arginine + H2O -> hippuric acid + L-Arg
Inhibitors (-): (2R)-2-(3-carbamimidamidophenyl)-3-sulfanylpropanoic acid (binding structure analysis); 2-(5-carbamimidamido-2-chlorophenyl)-3-sulfanylpropanoic acid (binding structure analysis); 5-carbamimidamido-2-(sulfanylmethyl)pentanoic acid (binding structure analysis); DL-2-mercaptomethyl-3-guanidinoethylthiopropanoic acid (binding structure analysis)
Ki: 0.000002 mM for (2R)-2-(3-carbamimidamidophenyl)-3-sulfanylpropanoic acid (pH 7.4, 22°C); 0.000002 mM for 5-carbamimidamido-2-(sulfanylmethyl)pentanoic acid (pH 7.4, 22°C); 0.000007 mM for 2-(5-carbamimidamido-2-chlorophenyl)-3-sulfanylpropanoic acid (pH 7.4, 22°C); 0.000063 mM for DL-2-mercaptomethyl-3-guanidinoethylthiopropanoic acid (pH 7.4, 22°C)
Source tissue: commercial preparation; pancreas
pH optimum: 7.4 (assay at)
Temperature optimum: 22 °C (assay at room temperature)
Crystal structure: enzyme in complex with inhibitors DL-2-mercaptomethyl-3-guanidinoethylthiopropanoic acid, 2-(5-carbamimidamido-2-chlorophenyl)-3-sulfanylpropanoic acid, (2R)-2-(3-carbamimidamidophenyl)-3-sulfanylpropanoic acid, or 5-carbamimidamido-2-(sulfanylmethyl)pentanoic acid, hanging drop vapour diffusion method, 0.21 mg/ml protein in 10 mM Tris, pH 7.0, 1 mM inhibitor, and 50 mM NaCl, mixed with an equal volume of 0.002 ml of reservoir solution containing 0.15-0.30 M magnesium acetate, 0.1 M sodium cacodylate, pH 6.5, and 12-22% PEG 8000, X-ray diffraction structure determination and analysis at 1.4-2.0 A resolution
Purification: further purification of the commercial pancreatic preparation by hydrophobic interaction chromatography
Names used: pp-CpB

Kishimura, H.; Hayashi, K.; Ando, S. Characteristics of carboxypeptidase B from pyloric ceca of the starfish Asterina pectinifera (2005), Food Chem., 95, 264-269.
Organisms: Patiria pectinifera
Protein: starfish
Substrates and products: benzoyl-Gly-L-Arg + H2O -> benzoyl-Gly + L-Arg
Metals and ions: Co2+ (activates 1.7fold at 25°C and pH 7.5); Zn2+ (1 mol Zn2+ per mol of enzyme)
Inhibitors (-): EDTA (6 h, 1 mM, 90% inhibition)
Source tissue: pyloric cecum
Subunits: x * 34000, SDS-PAGE
Molecular weight: 34000 Da (x * 34000, SDS-PAGE)
pH optimum: 7.5
pH range: 4-11 (high loss of activity below pH 6.0 and above pH 10.0)
Temperature optimum: 55 °C
Temperature range: 30-70 °C (inactivation above 50°C)
pH stability: 4 (30 min, inactivation); 5 (the purified enzyme is unstable below); 6-10 (purified enzyme, stable)
Thermal stability: 30-45 °C (15 min, purified enzyme, stable); 50 °C (15 min, the purified enzyme is unstable above); 60 °C (15 min, loss of 70% of purified enzyme activity)
Purification: native enzyme 418fold from pyloric ceca to near homogeneity by gel filtration, anion exchange chromatography, and another step of gel filtration
Names used: CPB

Aviles, F.X.; Vendrell, J. Carboxypeptidase B (2004), Handbook of Proteolytic Enzymes (Barrett, J. ; Rawlings, N. D. ; Woessner, J. F. , eds. ) Academic Press, 2, 831-833.
Organisms: Bos taurus, Homo sapiens, Rattus norvegicus, Sus scrofa
Reaction and mechanism: preferential release of a C-terminal lysine or arginine amino acid (conserved catalytic residues are Glu270 and Asp127, residues Ser207, Glu243, and Asp255 determine the substrate specificity) [Homo sapiens, Rattus norvegicus, Sus scrofa, Bos taurus]
Natural substrates and products: the enzyme is highly specific for excising C-terminal Lys and Arg residues from peptides and proteins with a preference for Arg, it also acts on C-terminal Val, Leu, Ile, Asn, Gly, and Gln but at a slower rate, the enzyme shows a preference for Ala in P2 position [Homo sapiens, Rattus norvegicus, Sus scrofa, Bos taurus]
Substrates and products: benzoyl-Gly-Arg + H2O -> benzoyl-Gly + Arg [Homo sapiens, Rattus norvegicus, Sus scrofa, Bos taurus]; the enzyme is highly specific for excising C-terminal Lys and Arg residues from peptides and proteins with a preference for Arg, it also acts on C-terminal Val, Leu, Ile, Asn, Gly, and Gln but at a slower rate, the enzyme shows a preference for Ala in P2 position, the enzyme shows no intrinsic carboxypeptidase and autoactivation activity [Homo sapiens, Rattus norvegicus, Sus scrofa, Bos taurus]
Metals and ions: Cl- (required) [Homo sapiens, Rattus norvegicus, Sus scrofa, Bos taurus]; Zn2+ (1 mol Zn2+ per mol of enzyme, coordinated by the conserved residues His69, Glu72, and His196) [Homo sapiens, Rattus norvegicus, Sus scrofa, Bos taurus]
Inhibitors (-): 2-mercaptomethyl-3-guanidinoethyl-propanoic acid [Bos taurus, Homo sapiens, Rattus norvegicus, Sus scrofa]; 2-mercaptomethyl-5-guanidinopentanoic acid [Bos taurus, Homo sapiens, Rattus norvegicus, Sus scrofa]; Guanidinoethylmercaptosuccinic acid [Bos taurus, Homo sapiens, Rattus norvegicus, Sus scrofa]; leech carboxypeptidase inhibitor [Bos taurus, Homo sapiens, Rattus norvegicus, Sus scrofa]; potato carboxypeptidase inhibitor [Bos taurus, Homo sapiens, Rattus norvegicus, Sus scrofa]
Ki: the Ki values for 2-mercaptomethyl-3-guanidinoethyl-propanoic acid, potato and leech carboxypeptidase inhibitors, and 2-mercaptomethyl-5-guanidinopentanoic acid are in the nanomolar range [Homo sapiens, Rattus norvegicus, Sus scrofa, Bos taurus]
Localisation: extracellular (the enzyme is secreted from pancreas) [Sus scrofa, Bos taurus]
Source tissue: intestine [Bos taurus]; muscle (longitudinal, of instestine) [Bos taurus]; pancreas [Homo sapiens, Sus scrofa, Bos taurus]; serum [Homo sapiens]
Post-translational modification: proteolytic modification (the enzyme is synthesized as zymogen, cleavage and activation in vitro by trypsin) [Homo sapiens, Rattus norvegicus, Sus scrofa, Bos taurus]
Subunits: the pancreatic enzyme is divided in the activation domain and the enzyme domain linked by a connecting region [Homo sapiens, Rattus norvegicus, Bos taurus]; the pancreatic enzyme is divided in the activation domain, residues 1-80, and the enzyme domain, residues 96-401, linked by a connecting region, residues 81-95 [Sus scrofa]
pH optimum: 7.5-7.8 (assay at) [Homo sapiens, Rattus norvegicus, Sus scrofa, Bos taurus]
Storage: frozen or precipitated purified pancreatic enzyme is stable for years [Bos taurus]
Cloning: DNA sequence determination, phylogenetic tree [Homo sapiens, Rattus norvegicus, Sus scrofa, Bos taurus]
Purification: native enzyme from pancreatic acetine powder [Bos taurus]
Application: diagnostics (the enzyme is a serum marker for acute pancreatitis and pancreatic graft injection) [Homo sapiens]
Names used: basic carboxypeptidase [Homo sapiens, Rattus norvegicus, Sus scrofa, Bos taurus]; CPB [Homo sapiens, Rattus norvegicus, Sus scrofa, Bos taurus]; the enzyme belongs to the M14A peptidase family [Homo sapiens, Rattus norvegicus, Sus scrofa, Bos taurus]; protaminase (formerly) [Homo sapiens, Rattus norvegicus, Sus scrofa, Bos taurus]; tissue carboxypeptidase B [Homo sapiens, Rattus norvegicus, Sus scrofa, Bos taurus]